Kinetic measurements of one enzymatic reaction (part 1 of 2)
Bacillus subtilis: fructose-bisphosphatase (EC 3.1.3.11), fbp (Q45597). Source: Purification and properties of fructose-1,6-bisphosphatase of Bacillus subtilis (PMID 221467).
  D-Fructose 1,6-bisphosphate + H2O => D-Fructose 6-phosphate + Phosphate; pH 8, 23 °C; Km(D-Fructose 1,6-bisphosphate) 6e-06 M, concentration(unknown compound) 1.333e-07 to 5e-07 katal l^-1, concentration(D-Fructose 1,6-bisphosphate) 0.0005 M
  D-Fructose 1,6-bisphosphate + H2O => Phosphate + D-Fructose 6-phosphate; activated by Phosphoenolpyruvate; rate law Activation; pH 8, 23 °C; Km(D-Fructose 1,6-bisphosphate) 1.3e-05 M, concentration(unknown compound) 1.333e-07 to 5e-07 katal l^-1, concentration(D-Fructose 1,6-bisphosphate) 0.0005 M, concentration(Phosphoenolpyruvate) 1e-05 to 0.0002 M
  H2O + D-Fructose 1,6-bisphosphate => D-Fructose 6-phosphate + Phosphate; activated by Phosphenolpyruvate; inhibited by AMP; rate law Competitive inhibition; pH 8, 23 °C; concentration(unknown compound) 2.667e-07 katal l^-1, concentration(D-Fructose 1,6-bisphosphate) 0.001 M, concentration(Phosphenolpyruvate) 0 to 0.0001 M, Km(D-Fructose 1,6-bisphosphate) 6e-06 M, Ki(AMP) 2e-06 M
Blastocladiella emersonii: fructose-bisphosphatase (EC 3.1.3.11). Source: Fructose 2,6-bisphosphate and carbohydrate metabolism during the life cycle of the aquatic fungus Blastocladiella emersonii (PMID 2161899).
  H2O + D-Fructose 1,6-bisphosphate => D-Fructose 6-phosphate + Phosphate; rate law Hyperbolic; 30 °C; concentration(D-Fructose 1,6-bisphosphate) 0 to 2.5e-05 M, Km(D-Fructose 1,6-bisphosphate) 5e-06 M
  H2O + D-Fructose 1,6-bisphosphate => Phosphate + D-Fructose 6-phosphate; inhibited by AMP; rate law Noncompetitive inhibition; 30 °C; concentration(AMP) 0 to 5e-05 M, Km(D-Fructose 1,6-bisphosphate) 5e-06 M, Ki(AMP) 0.00075 M, concentration(D-Fructose 1,6-bisphosphate) 0 to 2.5e-05 M
  H2O + D-Fructose 1,6-bisphosphate => D-Fructose 6-phosphate + Phosphate; inhibited by D-Fructose 2,6-bisphosphate; rate law Inhibition; 30 °C; Km(D-Fructose 1,6-bisphosphate) 5e-06 M, Ki(D-Fructose 2,6-bisphosphate) 2.5e-07 M, concentration(D-Fructose 1,6-bisphosphate) 2.5e-05 M
  H2O + D-Fructose 1,6-bisphosphate => D-Fructose 6-phosphate + Phosphate; inhibited by D-Fructose 2,6-bisphosphate, AMP; rate law Inhibition; 30 °C; Ki(D-Fructose 2,6-bisphosphate) 5e-08 M, concentration(D-Fructose 1,6-bisphosphate) 2.5e-05 M, concentration(AMP) 5e-05 M, Km(D-Fructose 1,6-bisphosphate) 5e-06 M
Bos taurus: fructose-bisphosphatase (EC 3.1.3.11). Source: Fructose 2,6-bisphosphate and the control of glycolysis in bovine spermatozoa (PMID 3009225).
  H2O + D-Fructose 1,6-bisphosphate => D-Fructose 6-phosphate + Phosphate; tissue epididymal sperm; Vmax 1e-06 mol s^-1 g^-1
Bos taurus: fructose-bisphosphatase (EC 3.1.3.11), FBP2 (Q2KJJ9), FBP1 (Q3SZB7). Source: Kinetic Studies of Bovine Liver Fructose-1,6-bisphosphatase (PMID 220258).
  H2O + D-Fructose 1,6-bisphosphate => D-Fructose 6-phosphate + Phosphate; tissue liver; pH 6.5, 28 °C; Vmax 3.083e-10 katal l^-1, concentration(D-Fructose 1,6-bisphosphate) 9.1e-07 to 8.2e-06 M, Km(D-Fructose 1,6-bisphosphate) 1e-07 ± 5e-08 M, concentration(D-Fructose 6-phosphate) 0.00043 to 0.0013 M
Bos taurus: fructose-bisphosphatase (EC 3.1.3.11), FBP2 (Q2KJJ9), FBP1 (Q3SZB7). Source: Studies on Bovine Hepatic Fructose 1,6-Diphosphatase (PMID 4357743).
  D-Fructose 1,6-bisphosphate + H2O => D-Fructose 6-phosphate + Phosphate; tissue liver; cofactor Mg2+; rate law Sequential; pH 6.5, 35 °C; concentration(D-Fructose 1,6-bisphosphate) 2.9e-06 to 8.4e-05 M, unknown(D-Fructose 1,6-bisphosphate) 2.3e-05 M, specific enz. activity 2.5e-07 katal l^-1, Km(D-Fructose 1,6-bisphosphate) 1.4e-06 M, Km(Mg2+) 0.00026 M, concentration(Mg2+) 0.0004 to 0.005 M
Bos taurus: fructose-bisphosphatase (EC 3.1.3.11), FBP1 (Q3SZB7), FBP2 (Q2KJJ9). Source: Kinetic Studies of Bovine Liver Fructose-1,6-bisphosphatase (PMID 220258).
  D-Fructose 1,6-bisphosphate + H2O => D-Fructose 6-phosphate + Phosphate; tissue liver; pH 6.5, 28 °C; Ki(Phosphate) 0.0077 ± 0.001 M, Km(D-Fructose 1,6-bisphosphate) 7e-07 ± 1e-07 M, concentration(D-Fructose 1,6-bisphosphate) 2e-06 to 9.4e-06 M, Vmax 2.167e-09 katal l^-1, concentration(Phosphate) 0 to 0.05 M
  Phosphate + D-Fructose 6-phosphate => H2O + D-Fructose 1,6-bisphosphate; tissue liver; pH 6.5, 28 °C; concentration(Phosphate) 0.00556 ± 0.05 M, Vmax 2.5e-06 katal l^-1, concentration(D-Fructose 6-phosphate) 0.00042 ± 0.00376 M, Ki(Phosphate) 0.0146 ± 0.0019 M, Km(Phosphate) 0.0278 ± 0.0012 M, Km(D-Fructose 6-phosphate) 0.00062 ± 5e-05 M
Bos taurus: fructose-bisphosphatase (EC 3.1.3.11), FBP1 (Q3SZB7), FBP2 (Q2KJJ9). Source: Studies on Bovine Hepatic Fructose 1,6-Diphosphatase (PMID 4357743).
  D-Fructose 1,6-bisphosphate + H2O => Phosphate + D-Fructose 6-phosphate; tissue liver; cofactor Mg2+; rate law Sequential; pH 6.5, 35 °C; concentration(Mg2+) 0.0004 to 0.0499 M, concentration(D-Fructose 1,6-bisphosphate) 2.86e-06 to 8.4e-06 M, Km(D-Fructose 1,6-bisphosphate) 1.6e-06 to 6.9e-06 M, Ki(Mg2+) 0.008 M, specific enz. activity 2.5e-07 katal l^-1
Escherichia coli: fructose-bisphosphatase (EC 3.1.3.11).
  D-Fructose 1,6-bisphosphate + H2O => Phosphate + D-Fructose 6-phosphate; rate law Allosteric activation; pH 7.5, 22 °C; concentration(Citrate) 0 to 0.0002 M, Activation constant(Citrate) 0.00021 ± 1e-05 M, concentration(Mg2+) 0.01 M
Escherichia coli: fructose-bisphosphatase (EC 3.1.3.11), fbp (P0A993). Source: Novel allosteric activation site in Escherichia coli fructose-1,6-bisphosphatase (PMID 16670087).
  H2O + D-Fructose 1,6-bisphosphate => D-Fructose 6-phosphate + Phosphate; cofactor Mg2+; rate law Allosteric activation; recombinant; pH 7.5, 22 °C; Hill coefficient(D-Fructose 1,6-bisphosphate) 1.1 ± 0.1, S_half(D-Fructose 1,6-bisphosphate) 1.7e-06 ± 1e-07 M, concentration(unknown compound) 0.0007 mg/ml, Activation constant(Mg2+) 0.001 ± 0.0001 M, concentration(D-Fructose 1,6-bisphosphate) 4e-05 M, kcat 24 s^-1
  D-Fructose 1,6-bisphosphate + H2O => D-Fructose 6-phosphate + Phosphate; activated by Mg2+; rate law Allosteric activation; recombinant; pH 7.5, 22 °C; Hill coefficient(D-Fructose 1,6-bisphosphate) 1.1 ± 0.1, kcat 24 s^-1, S_half(D-Fructose 1,6-bisphosphate) 1.7e-06 ± 1e-07 M, concentration(D-Fructose 1,6-bisphosphate) 4e-05 M, Activation constant(Mg2+) 0.001 ± 0.0001 M, concentration(unknown compound) 0.0007 mg/ml
Escherichia coli: fructose-bisphosphatase (EC 3.1.3.11), fbp (P0A993). Source: Structures of activated fructose-1,6-bisphosphatase from Escherichia coli. Coordinate regulation of bacterial metabolism and the conservation of the R-state (PMID 17314096).
  H2O + D-Fructose 1,6-bisphosphate => Phosphate + D-Fructose 6-phosphate; cofactor Mg2+; pH 7.5, 22 °C; concentration(D-Fructose 1,6-bisphosphate) 0 to 4e-05 M, concentration(Mg2+) 0.01 M, concentration(unknown compound) 4.375e-07 ± 2.917e-08 katal l^-1, kcat 24 ± 3 s^-1, Km(D-Fructose 1,6-bisphosphate) 1.7e-06 ± 1e-07 M
  H2O + D-Fructose 1,6-bisphosphate => D-Fructose 6-phosphate + Phosphate; cofactor Mg2+; pH 7.5, 22 °C; kcat 8 ± 1 s^-1, Km(D-Fructose 1,6-bisphosphate) 1.6e-05 ± 4e-06 M, concentration(unknown compound) 4.375e-07 ± 2.917e-08 katal l^-1, concentration(D-Fructose 1,6-bisphosphate) 0 to 4e-05 M, concentration(Mg2+) 0.01 M
  D-Fructose 1,6-bisphosphate + H2O => D-Fructose 6-phosphate + Phosphate; activated by Phosphoenolpyruvate; cofactor Mg2+; rate law Allosteric activation; pH 7.5, 22 °C; concentration(unknown compound) 4.375e-07 ± 2.917e-08 katal l^-1, concentration(Mg2+) 0.01 M, Km(D-Fructose 1,6-bisphosphate) 1.4e-06 ± 2e-07 M, concentration(D-Fructose 1,6-bisphosphate) 0 to 4e-05 M, concentration(Phosphoenolpyruvate) 0.001 M, kcat 26 ± 3 s^-1
  H2O + D-Fructose 1,6-bisphosphate => D-Fructose 6-phosphate + Phosphate; inhibited by AMP; cofactor Mg2+; rate law Hill cooperative inhibition; pH 7.5, 22 °C; concentration(unknown compound) 4.375e-07 ± 2.917e-08 katal l^-1, IC50(AMP) 1.81e-05 ± 5e-07 M, kcat 24 ± 3 s^-1, concentration(Mg2+) 0.01 M, concentration(D-Fructose 1,6-bisphosphate) 4e-05 M, Hill coefficient(AMP) 1.67 ± 0.08
  H2O + D-Fructose 1,6-bisphosphate => D-Fructose 6-phosphate + Phosphate; inhibited by AMP; cofactor Mg2+; rate law Inhibition; pH 7.5, 22 °C; Hill coefficient(AMP) 0.82 ± 0.03, concentration(Mg2+) 0.01 M, kcat 8 ± 1 s^-1, IC50(AMP) 2.2e-06 ± 1e-07 M, concentration(unknown compound) 4.375e-07 ± 2.917e-08 katal l^-1, concentration(D-Fructose 1,6-bisphosphate) 4e-05 M
  H2O + D-Fructose 1,6-bisphosphate => D-Fructose 6-phosphate + Phosphate; activated by Phosphoenolpyruvate; inhibited by AMP; cofactor Mg2+; rate law Hill cooperative inhibition; pH 7.5, 22 °C; concentration(unknown compound) 4.375e-07 ± 2.917e-08 katal l^-1, concentration(D-Fructose 1,6-bisphosphate) 4e-05 M, concentration(Mg2+) 0.01 M, kcat 26 ± 3 s^-1, concentration(Phosphoenolpyruvate) 0.001 M, IC50(AMP) 2e-05 ± 1e-06 M
  D-Fructose 1,6-bisphosphate + H2O => D-Fructose 6-phosphate + Phosphate; cofactor Mg2+; rate law Hill Cooperativity; pH 7.5, 22 °C; concentration(D-Fructose 1,6-bisphosphate) 0 to 4e-05 M, concentration(Mg2+) 0.01 M, kcat 24 ± 3 s^-1, Hill coefficient(Mg2+) 1 ± 0.1, S_half(Mg2+) 0.001 ± 0.0001 M, concentration(unknown compound) 4.375e-07 ± 2.917e-08 katal l^-1
  D-Fructose 1,6-bisphosphate + H2O => D-Fructose 6-phosphate + Phosphate; cofactor Mg2+; rate law Hill Cooperativity; pH 7.5, 22 °C; kcat 8 ± 1 s^-1, S_half(Mg2+) 0.0018 ± 0.0001 M, Hill coefficient(Mg2+) 1.3 ± 0.1, concentration(D-Fructose 1,6-bisphosphate) 0 to 4e-05 M, concentration(Mg2+) 0.01 M, concentration(unknown compound) 4.375e-07 ± 2.917e-08 katal l^-1
  H2O + D-Fructose 1,6-bisphosphate => Phosphate + D-Fructose 6-phosphate; activated by Phosphoenolpyruvate; cofactor Mg2+; rate law Hill Cooperativity; pH 7.5, 22 °C; concentration(D-Fructose 1,6-bisphosphate) 0 to 4e-05 M, concentration(Phosphoenolpyruvate) 0.001 M, concentration(unknown compound) 4.375e-07 ± 2.917e-08 katal l^-1, Hill coefficient(Mg2+) 1 ± 0.1, concentration(Mg2+) 0.01 M, kcat 26 ± 3 s^-1, S_half(Mg2+) 0.00075 ± 5e-05 M
  H2O + D-Fructose 1,6-bisphosphate => Phosphate + D-Fructose 6-phosphate; activated by Phosphoenolpyruvate; cofactor Mg2+; rate law Allosteric activation; pH 7.5, 22 °C; concentration(Phosphoenolpyruvate) 0 to 0.0025 M, concentration(Mg2+) 0.01 M, Activation constant(Phosphoenolpyruvate) 2.7e-05 ± 2e-06 M
  D-Fructose 1,6-bisphosphate + H2O => Phosphate + D-Fructose 6-phosphate; activated by Phosphoenolpyruvate; inhibited by AMP; cofactor Mg2+; rate law Allosteric activation; pH 7.5, 22 °C; concentration(Phosphoenolpyruvate) 0 to 0.0025 M, concentration(Mg2+) 0.01 M, Activation constant(Phosphoenolpyruvate) 0.0014 ± 0.0002 M, concentration(AMP) 4e-05 M
Homo sapiens: fructose-bisphosphatase (EC 3.1.3.11), FBP2 (O00757). Source: The origin of the high sensitivity of muscle fructose 1,6-bisphosphatase towards AMP (PMID 16213487).
  D-Fructose 1,6-bisphosphate + H2O => D-Fructose 6-phosphate + Phosphate; tissue muscle; rate law Michaelis-Menten; recombinant; pH 7.5, 37 °C; kcat 23.4 ± 0.7 s^-1, Km(D-Fructose 1,6-bisphosphate) 1.3e-06 ± 3e-07 M, concentration(D-Fructose 1,6-bisphosphate) 3.5e-05 M
  D-Fructose 1,6-bisphosphate + H2O => Phosphate + D-Fructose 6-phosphate; tissue muscle
  H2O + D-Fructose 1,6-bisphosphate => D-Fructose 6-phosphate + Phosphate; tissue muscle
  D-Fructose 1,6-bisphosphate + H2O => Phosphate + D-Fructose 6-phosphate; tissue muscle; inhibited by Fructose 2,6-bisphosphate; rate law Uncompetitive inhibition; recombinant; pH 7.5, 37 °C; kcat 23.4 ± 0.7 s^-1, Km(D-Fructose 1,6-bisphosphate) 1.3e-06 ± 3e-07 M, Ki(Fructose 2,6-bisphosphate) 1.6e-07 ± 1e-08 M, concentration(D-Fructose 1,6-bisphosphate) 3.5e-05 M
  H2O + D-Fructose 1,6-bisphosphate => Phosphate + D-Fructose 6-phosphate; tissue muscle; inhibited by Fructose 2,6-bisphosphate
  D-Fructose 1,6-bisphosphate + H2O => Phosphate + D-Fructose 6-phosphate; tissue muscle; inhibited by Fructose 2,6-bisphosphate
  H2O + D-Fructose 1,6-bisphosphate => Phosphate + D-Fructose 6-phosphate; tissue muscle; activated by Mg2+; rate law Hill Cooperativity; recombinant; pH 7.5, 37 °C; S_half(Mg2+) 0.000165 ± 1.6e-05 M, Hill coefficient(Mg2+) 1.89 ± 0.21, concentration(D-Fructose 1,6-bisphosphate) 3.5e-05 M
  H2O + D-Fructose 1,6-bisphosphate => D-Fructose 6-phosphate + Phosphate; tissue muscle; activated by Mg2+
  H2O + D-Fructose 1,6-bisphosphate => D-Fructose 6-phosphate + Phosphate; tissue muscle; inhibited by AMP; rate law Inhibition; recombinant; pH 7.5, 37 °C; S_half(AMP) 1e-07 ± 1e-08 M, Hill coefficient(AMP) 1.78 ± 0.19, concentration(D-Fructose 1,6-bisphosphate) 3.5e-05 M
  H2O + D-Fructose 1,6-bisphosphate => D-Fructose 6-phosphate + Phosphate; tissue muscle; inhibited by AMP
  H2O + D-Fructose 1,6-bisphosphate => Phosphate + D-Fructose 6-phosphate; tissue muscle; inhibited by AMP
  H2O + D-Fructose 1,6-bisphosphate => Phosphate + D-Fructose 6-phosphate; tissue muscle; inhibited by Trinitrophenyl-AMP
  D-Fructose 1,6-bisphosphate + H2O => Phosphate + D-Fructose 6-phosphate; tissue muscle; inhibited by Trinitrophenyl-AMP
  D-Fructose 1,6-bisphosphate + H2O => D-Fructose 6-phosphate + Phosphate; tissue muscle; inhibited by Trinitrophenyl-AMP
Homo sapiens: fructose-bisphosphatase (EC 3.1.3.11), FBP1 (P09467). Source: The origin of the high sensitivity of muscle fructose 1,6-bisphosphatase towards AMP (PMID 16213487).
  H2O + D-Fructose 1,6-bisphosphate => Phosphate + D-Fructose 6-phosphate; tissue liver; rate law Michaelis-Menten; recombinant; pH 7.5, 37 °C; kcat 20.8 ± 0.5 s^-1, concentration(D-Fructose 1,6-bisphosphate) 3.5e-05 M, Km(D-Fructose 1,6-bisphosphate) 2.1e-06 ± 3e-07 M
  D-Fructose 1,6-bisphosphate + H2O => Phosphate + D-Fructose 6-phosphate; tissue liver
  H2O + D-Fructose 1,6-bisphosphate => D-Fructose 6-phosphate + Phosphate; tissue liver
  H2O + D-Fructose 1,6-bisphosphate => D-Fructose 6-phosphate + Phosphate; tissue liver; inhibited by Fructose 2,6-bisphosphate; rate law Uncompetitive inhibition; recombinant; pH 7.5, 37 °C; Ki(Fructose 2,6-bisphosphate) 2.3e-07 ± 4e-08 M, Km(D-Fructose 1,6-bisphosphate) 2.1e-06 ± 3e-07 M, kcat 20.8 ± 0.5 s^-1, concentration(D-Fructose 1,6-bisphosphate) 3.5e-05 M
  H2O + D-Fructose 1,6-bisphosphate => Phosphate + D-Fructose 6-phosphate; tissue liver; inhibited by Fructose 2,6-bisphosphate
  D-Fructose 1,6-bisphosphate + H2O => Phosphate + D-Fructose 6-phosphate; tissue liver; inhibited by Fructose 2,6-bisphosphate
  H2O + D-Fructose 1,6-bisphosphate => D-Fructose 6-phosphate + Phosphate; tissue liver; inhibited by Fructose 2,6-bisphosphate
  H2O + D-Fructose 1,6-bisphosphate => Phosphate + D-Fructose 6-phosphate; tissue liver; activated by Mg2+; rate law Hill Cooperativity; recombinant; pH 7.5, 37 °C; concentration(D-Fructose 1,6-bisphosphate) 3.5e-05 M, Hill coefficient(Mg2+) 1.83 ± 0.19, S_half(Mg2+) 0.000199 ± 3.2e-05 M
  D-Fructose 1,6-bisphosphate + H2O => D-Fructose 6-phosphate + Phosphate; tissue liver; activated by Mg2+
  H2O + D-Fructose 1,6-bisphosphate => Phosphate + D-Fructose 6-phosphate; tissue liver; activated by Mg2+
  H2O + D-Fructose 1,6-bisphosphate => D-Fructose 6-phosphate + Phosphate; tissue liver; activated by Mg2+
  H2O + D-Fructose 1,6-bisphosphate => Phosphate + D-Fructose 6-phosphate; tissue liver; inhibited by AMP; rate law Inhibition; recombinant; pH 7.5, 37 °C; concentration(D-Fructose 1,6-bisphosphate) 3.5e-05 M, S_half(AMP) 4.41e-06 ± 1e-07 M, Hill coefficient(AMP) 2.08 ± 0.08
  D-Fructose 1,6-bisphosphate + H2O => D-Fructose 6-phosphate + Phosphate; tissue liver; inhibited by AMP
  D-Fructose 1,6-bisphosphate + H2O => Phosphate + D-Fructose 6-phosphate; tissue liver; inhibited by AMP
  H2O + D-Fructose 1,6-bisphosphate => Phosphate + D-Fructose 6-phosphate; tissue liver; inhibited by AMP
  D-Fructose 1,6-bisphosphate + H2O => D-Fructose 6-phosphate + Phosphate; tissue liver; inhibited by Trinitrophenyl-AMP
  H2O + D-Fructose 1,6-bisphosphate => Phosphate + D-Fructose 6-phosphate; tissue liver; inhibited by Trinitrophenyl-AMP
  D-Fructose 1,6-bisphosphate + H2O => Phosphate + D-Fructose 6-phosphate; tissue liver; inhibited by Trinitrophenyl-AMP
Malus domestica: fructose-bisphosphatase (EC 3.1.3.11). Source: Biochemical characterization of cytosolic fructose-1,6-bisphosphatase from apple  (Malus domestica) leaves (PMID 15295071).
  H2O + D-Fructose 1,6-bisphosphate => Phosphate + D-Fructose 6-phosphate; tissue leaf; activated by Mg2+; rate law Michaelis-Menten; pH 7.5, 22 °C; Km(D-Fructose 6-phosphate) 3.1e-06 M, concentration(Mg2+) 0.005 M, Vmax 0.0007967 katal g^-1, concentration(D-Fructose 1,6-bisphosphate) 0 to 6e-05 M
  D-Fructose 1,6-bisphosphate + H2O => Phosphate + D-Fructose 6-phosphate; tissue leaf; activated by Mg2+; rate law Michaelis-Menten; pH 7.5, 22 °C; concentration(D-Fructose 1,6-bisphosphate) 6e-05 M, Km(Mg2+) 0.00059 M, Vmax 0.0007967 katal g^-1, concentration(Mg2+) 0 to 0.011 M
  D-Fructose 1,6-bisphosphate + H2O => Phosphate + D-Fructose 6-phosphate; tissue leaf; activated by Mn2+; rate law Michaelis-Menten; pH 7.5, 22 °C; Vmax 0.0007967 katal g^-1, Km(Mn2+) 6.2e-05 M, concentration(Mn2+) 0 to 0.011 M, concentration(D-Fructose 1,6-bisphosphate) 6e-05 M
  D-Fructose 1,6-bisphosphate + H2O => Phosphate + D-Fructose 6-phosphate; tissue leaf; activated by Mg2+; rate law Mixed inhibition; pH 7.5, 22 °C; concentration(D-Fructose 6-phosphate) 0 to 0.002 M, Vmax 0.0007967 katal g^-1, concentration(Mg2+) 0.005 M, concentration(D-Fructose 1,6-bisphosphate) 0 to 6e-05 M, Ki(D-Fructose 6-phosphate) 0.00047 M
  H2O + D-Fructose 1,6-bisphosphate => D-Fructose 6-phosphate + Phosphate; tissue leaf; activated by Mg2+; rate law Mixed inhibition; pH 7.5, 22 °C; Km(D-Fructose 1,6-bisphosphate) 7.3e-06 M, concentration(Mg2+) 0.005 M, concentration(D-Fructose 6-phosphate) 0.002 M, concentration(D-Fructose 1,6-bisphosphate) 0 to 6e-05 M, Vmax 0.0003883 katal g^-1
Mycobacterium tuberculosis: 3'(2'),5'-bisphosphate nucleotidase (EC 3.1.3.7), cysQ (P9WKJ1). Source: Rv2131c gene product: an unconventional enzyme that is both inositol monophosphatase and fructose-1,6-bisphosphatase (PMID 16325768).
  D-Fructose 1,6-bisphosphate + H2O => Phosphate + D-Fructose 6-phosphate; activated by Mg2+; recombinant; pH 10, 37 °C; concentration(Mg2+) 0.02 M, concentration(unknown compound) 0.01 mg/ml, concentration(D-Fructose 1,6-bisphosphate) 0 to 0.002 M, Km(D-Fructose 1,6-bisphosphate) 0.00045 ± 5e-05 M
Oncorhynchus mykiss: fructose-bisphosphatase (EC 3.1.3.11), Q90Z73. Source: Glucokinase and hexokinase expression and activities in rainbow trout tissues: changes with food deprivation and refeeding (PMID 16614057).
  D-Fructose 1,6-bisphosphate + H2O => Phosphate + D-Fructose 6-phosphate; tissue liver
  H2O + D-Fructose 1,6-bisphosphate => D-Fructose 6-phosphate + Phosphate; tissue liver
  D-Fructose 1,6-bisphosphate + H2O => Phosphate + D-Fructose 6-phosphate; tissue kidney
Oryctolagus cuniculus: fructose-bisphosphatase (EC 3.1.3.11), FBP1 (P00637), FBP2 (Q9N0J6). Source: Kinetic studies on the mechanism and regulation of rabbit liver fructose-1,6 -bisphosphatase (PMID 2159000).
  D-Fructose 1,6-bisphosphate + H2O => Phosphate + D-Fructose 6-phosphate; tissue liver; inhibited by AMP; cofactor Mg2+
  D-Fructose 1,6-bisphosphate + H2O => D-Fructose 6-phosphate + Phosphate; tissue liver; inhibited by Cd2+; cofactor Mg2+
  values for wildtype, pH 9.5, 25.0 °C: Km(D-Fructose 1,6-bisphosphate) 4.9e-06 M, Km(Mg2+) 0.0011 M
Oryctolagus cuniculus: fructose-bisphosphatase (EC 3.1.3.11), FBP2 (Q9N0J6), FBP1 (P00637). Source: Kinetic studies on the mechanism and regulation of rabbit liver fructose-1,6 -bisphosphatase (PMID 2159000).
  H2O + D-Fructose 1,6-bisphosphate => D-Fructose 6-phosphate + Phosphate; tissue liver; cofactor Mg2+; rate law Random Bi Bi; pH 9.5, 25 °C; concentration(D-Fructose 1,6-bisphosphate) 5.5e-08 to 5.56e-07 M, Km(D-Fructose 1,6-bisphosphate) 4.9e-06 ± 7.6e-07 M, concentration(unknown compound) 3e-07 to 5e-07 M, Kd(Mg2+) 0.0003 ± 0.00018 M, Km(Mg2+) 0.0011 ± 0.00012 M, concentration(Mg2+) 0.00014 to 0.0003 M, Kd(D-Fructose 1,6-bisphosphate) 1.3e-06 ± 1.4e-07 M
  H2O + D-Fructose 1,6-bisphosphate => D-Fructose 6-phosphate + Phosphate; tissue liver; inhibited by D-Fructose 2,6-bisphosphate; cofactor Mg2+
Pisum sativum: fructose-bisphosphatase (EC 3.1.3.11).
  D-Fructose 1,6-bisphosphate + H2O => Phosphate + D-Fructose 6-phosphate; rate law Michaelis-Menten; recombinant; pH 6.6, 25 °C; Km(D-Fructose 1,6-bisphosphate) 1.047e-05 M, Vmax 1.817e-06 mol/s, concentration(D-Fructose 1,6-bisphosphate) 0 to 0.0006 M
  D-Fructose 1,6-bisphosphate + H2O => Phosphate + D-Fructose 6-phosphate; rate law Competitive inhibition; recombinant; pH 6.6, 25 °C; Ki(Fructose 2,6-bisphosphate) 1.5e-07 M, concentration(Fructose 2,6-bisphosphate) 0 to 0.0002 M, concentration(D-Fructose 1,6-bisphosphate) 0.0006 M
  H2O + D-Fructose 1,6-bisphosphate => D-Fructose 6-phosphate + Phosphate; rate law Competitive inhibition; recombinant; pH 6.6, 25 °C; Ki(Fructose 2,6-bisphosphate) 1e-07 M, concentration(Fructose 2,6-bisphosphate) 0 to 0.0002 M, concentration(D-Fructose 1,6-bisphosphate) 0.0006 M
Pisum sativum: fructose-bisphosphatase (EC 3.1.3.11). Source: Changing Kinetic Properties of Fructose-1,6-bisphosphatase from Pea Chloroplasts during Photosynthetic Induction (PMID 16664142).
  D-Fructose 1,6-bisphosphate + H2O => Phosphate + D-Fructose 6-phosphate; tissue shoot; activated by Mg2+; rate law Biphasic; pH 8, 25 °C; concentration(Mg2+) 0.005 M, Km(D-Fructose 1,6-bisphosphate) 0.00093 M, concentration(D-Fructose 1,6-bisphosphate) 0.0005 to 0.006 M, Vmax 3.167e-06 ± 1.667e-07 mol s^-1 g^-1
  H2O + D-Fructose 1,6-bisphosphate => D-Fructose 6-phosphate + Phosphate; tissue shoot; activated by Mg2+; rate law Biphasic; pH 8, 25 °C; concentration(D-Fructose 1,6-bisphosphate) 0.0005 to 0.006 M, Km(D-Fructose 1,6-bisphosphate) 0.00108 M, concentration(Mg2+) 0.01 M, Vmax 1.167e-05 ± 3.333e-07 mol s^-1 g^-1
  D-Fructose 1,6-bisphosphate + H2O => D-Fructose 6-phosphate + Phosphate; tissue shoot; activated by Mg2+; rate law Biphasic; pH 8, 25 °C; concentration(Mg2+) 0.015 M, Km(D-Fructose 1,6-bisphosphate) 0.00069 M, Vmax 1.317e-05 ± 1.167e-06 mol s^-1 g^-1, concentration(D-Fructose 1,6-bisphosphate) 0.0005 to 0.006 M
  H2O + D-Fructose 1,6-bisphosphate => D-Fructose 6-phosphate + Phosphate; tissue shoot; activated by Mg2+; rate law Michaelis-Menten; pH 8, 25 °C; Vmax 6.333e-06 ± 5e-07 mol s^-1 g^-1, concentration(D-Fructose 1,6-bisphosphate) 9.1e-05 to 0.002 M, concentration(Mg2+) 0.005 M, Km(D-Fructose 1,6-bisphosphate) 0.00056 ± 3e-05 M
  H2O + D-Fructose 1,6-bisphosphate => Phosphate + D-Fructose 6-phosphate; tissue shoot; activated by Mg2+; rate law Michaelis-Menten; pH 8, 25 °C; Vmax 1.467e-05 ± 5e-07 mol s^-1 g^-1, Km(D-Fructose 1,6-bisphosphate) 0.00054 ± 3e-05 M, concentration(D-Fructose 1,6-bisphosphate) 9.1e-05 to 0.002 M, concentration(Mg2+) 0.01 M
  D-Fructose 1,6-bisphosphate + H2O => D-Fructose 6-phosphate + Phosphate; tissue shoot; activated by Mg2+; rate law Michaelis-Menten; pH 8, 25 °C; concentration(D-Fructose 1,6-bisphosphate) 9.1e-05 to 0.002 M, Km(D-Fructose 1,6-bisphosphate) 0.0004 ± 2e-05 M, Vmax 1.433e-05 ± 6.667e-07 mol s^-1 g^-1, concentration(Mg2+) 0.015 M
  D-Fructose 1,6-bisphosphate + H2O => D-Fructose 6-phosphate + Phosphate; tissue shoot; activated by Mg2+; rate law Michaelis-Menten; pH 8, 25 °C; Vmax 1.35e-05 ± 1e-06 mol s^-1 g^-1, concentration(Mg2+) 0.005 M, Km(D-Fructose 1,6-bisphosphate) 0.00024 ± 1e-05 M, concentration(D-Fructose 1,6-bisphosphate) 3.6e-05 to 0.0008 M
  D-Fructose 1,6-bisphosphate + H2O => D-Fructose 6-phosphate + Phosphate; tissue shoot; activated by Mg2+; rate law Michaelis-Menten; pH 8, 25 °C; concentration(D-Fructose 1,6-bisphosphate) 3.6e-05 to 0.0008 M, Vmax 1.717e-05 ± 8.333e-07 mol s^-1 g^-1, Km(D-Fructose 1,6-bisphosphate) 0.00013 ± 1e-05 M, concentration(Mg2+) 0.01 M
  H2O + D-Fructose 1,6-bisphosphate => Phosphate + D-Fructose 6-phosphate; tissue shoot; activated by Mg2+; rate law Michaelis-Menten; pH 8, 25 °C; concentration(Mg2+) 0.015 M, Km(D-Fructose 1,6-bisphosphate) 0.00012 ± 1e-05 M, Vmax 1.567e-05 ± 1e-06 mol s^-1 g^-1, concentration(D-Fructose 1,6-bisphosphate) 3.6e-05 to 0.0008 M
  D-Fructose 1,6-bisphosphate + H2O => Phosphate + D-Fructose 6-phosphate; tissue shoot; activated by Mg2+; rate law Michaelis-Menten; pH 8, 25 °C; concentration(Mg2+) 0.005 M, concentration(D-Fructose 1,6-bisphosphate) 3.6e-05 to 0.0008 M, Km(D-Fructose 1,6-bisphosphate) 0.00021 ± 1e-05 M, Vmax 1.817e-05 ± 5e-07 mol s^-1 g^-1
  D-Fructose 1,6-bisphosphate + H2O => D-Fructose 6-phosphate + Phosphate; tissue shoot; activated by Mg2+; rate law Michaelis-Menten; pH 8, 25 °C; concentration(Mg2+) 0.01 M, Km(D-Fructose 1,6-bisphosphate) 0.00011 ± 1e-05 M, Vmax 2.083e-05 ± 1.167e-06 mol s^-1 g^-1, concentration(D-Fructose 1,6-bisphosphate) 3.6e-05 to 0.0008 M
  H2O + D-Fructose 1,6-bisphosphate => Phosphate + D-Fructose 6-phosphate; tissue shoot; activated by Mg2+; rate law Michaelis-Menten; pH 8, 25 °C; Vmax 1.8e-05 ± 1.5e-06 mol s^-1 g^-1, Km(D-Fructose 1,6-bisphosphate) 0.00013 ± 1e-05 M, concentration(Mg2+) 0.015 M, concentration(D-Fructose 1,6-bisphosphate) 3.6e-05 to 0.0008 M
  H2O + D-Fructose 1,6-bisphosphate => Phosphate + D-Fructose 6-phosphate; tissue shoot; activated by 1,4-Dithiothreitol, Mg2+; rate law Michaelis-Menten; pH 8, 25 °C; concentration(1,4-Dithiothreitol) 0.04 M, concentration(Mg2+) 0.005 M, Vmax 1.517e-05 mol s^-1 g^-1, Km(D-Fructose 1,6-bisphosphate) 0.00029 ± 2e-05 M, concentration(D-Fructose 1,6-bisphosphate) 0.0005 to 0.006 M
  H2O + D-Fructose 1,6-bisphosphate => D-Fructose 6-phosphate + Phosphate; tissue shoot; activated by 1,4-Dithiothreitol, Mg2+; rate law Michaelis-Menten; pH 8, 25 °C; concentration(Mg2+) 0.01 M, concentration(D-Fructose 1,6-bisphosphate) 0.0005 to 0.006 M, Vmax 2.15e-05 mol s^-1 g^-1, concentration(1,4-Dithiothreitol) 0.04 M, Km(D-Fructose 1,6-bisphosphate) 0.00013 ± 1e-05 M
  D-Fructose 1,6-bisphosphate + H2O => Phosphate + D-Fructose 6-phosphate; tissue shoot; activated by Mg2+, 1,4-Dithiothreitol; rate law Michaelis-Menten; pH 8, 25 °C; concentration(1,4-Dithiothreitol) 0.04 M, Km(D-Fructose 1,6-bisphosphate) 8e-05 ± 1e-05 M, concentration(Mg2+) 0.015 M, concentration(D-Fructose 1,6-bisphosphate) 0.0005 to 0.006 M, Vmax 1.717e-05 mol s^-1 g^-1
Pisum sativum: fructose-bisphosphatase (EC 3.1.3.11), Q8RW99. Source: Purification and characterization of a recombinant pea cytoplasmic fructose-1,6-bisphosphatase (PMID 12651105).
  D-Fructose 1,6-bisphosphate + H2O => D-Fructose 6-phosphate + Phosphate; rate law Michaelis-Menten; recombinant; pH 6.6, 25 °C; concentration(D-Fructose 1,6-bisphosphate) 0 to 0.0006 M, Km(D-Fructose 1,6-bisphosphate) 5.03e-06 M
  H2O + D-Fructose 1,6-bisphosphate => Phosphate + D-Fructose 6-phosphate; inhibited by AMP; rate law Noncompetitive inhibition; recombinant; pH 6.6, 25 °C; Ki(AMP) 0.00016 M, concentration(AMP) 0 to 0.002 M, concentration(D-Fructose 1,6-bisphosphate) 0.0006 M
  H2O + D-Fructose 1,6-bisphosphate => Phosphate + D-Fructose 6-phosphate; inhibited by AMP; rate law Noncompetitive inhibition; recombinant; pH 6.6, 25 °C; concentration(D-Fructose 1,6-bisphosphate) 0.0006 M, Ki(AMP) 0.00016 M, concentration(AMP) 0 to 0.002 M
Rattus norvegicus: fructose-bisphosphatase (EC 3.1.3.11). Source: Unequivocal demonstration of fructose-1,6-bisphosphatase in mammalian brain (PMID 20624).
  H2O + D-Fructose 1,6-bisphosphate => D-Fructose 6-phosphate + Phosphate; tissue brain; rate law Michaelis-Menten; pH 7.6, 37 °C; Km(D-Fructose 1,6-bisphosphate) 0.000132 M
Rattus norvegicus: fructose-bisphosphatase (EC 3.1.3.11), Fbp1 (P19112), Fbp2 (Q9Z1N1). Source: Inhibition of fructose-1,6-bisphosphatase by fructose 2,6-bisphosphate (PMID 6260770).
  D-Fructose 1,6-bisphosphate + H2O => D-Fructose 6-phosphate + Phosphate; tissue liver; inhibited by beta-D-Fructose 2,6-bisphosphate; pH 7.5, 25 °C; concentration(D-Fructose 1,6-bisphosphate) 2.5e-07 to 5e-05 M, Km(D-Fructose 1,6-bisphosphate) 3.41e-05 M, Ki(beta-D-Fructose 2,6-bisphosphate) 5e-07 M, Hill coefficient(D-Fructose 1,6-bisphosphate) 0.96, concentration(beta-D-Fructose 2,6-bisphosphate) 1e-06 M
  D-Fructose 1,6-bisphosphate + H2O => Phosphate + D-Fructose 6-phosphate; tissue liver; inhibited by beta-D-Fructose 2,6-bisphosphate; pH 7.5, 25 °C; Hill coefficient(D-Fructose 1,6-bisphosphate) 0.88, Km(D-Fructose 1,6-bisphosphate) 0.0001862 M, concentration(beta-D-Fructose 2,6-bisphosphate) 5e-06 M, concentration(D-Fructose 1,6-bisphosphate) 2.5e-07 to 5e-05 M, Ki(beta-D-Fructose 2,6-bisphosphate) 5e-07 M
  H2O + D-Fructose 1,6-bisphosphate => Phosphate + D-Fructose 6-phosphate; tissue liver; inhibited by beta-D-Fructose 2,6-bisphosphate; pH 7.5, 25 °C; Km(D-Fructose 1,6-bisphosphate) 0.0003508 M, concentration(beta-D-Fructose 2,6-bisphosphate) 1e-05 M, Hill coefficient(D-Fructose 1,6-bisphosphate) 0.88, concentration(D-Fructose 1,6-bisphosphate) 2.5e-07 to 5e-05 M, Ki(beta-D-Fructose 2,6-bisphosphate) 5e-07 M
  D-Fructose 1,6-bisphosphate + H2O => Phosphate + D-Fructose 6-phosphate; tissue liver; inhibited by AMP, beta-D-Fructose 2,6-bisphosphate; pH 7.5, 25 °C; Ki(AMP) 1.8e-05 M, concentration(beta-D-Fructose 2,6-bisphosphate) 5e-07 to 1e-06 M, concentration(AMP) 0 to 0.0002 M, concentration(D-Fructose 1,6-bisphosphate) 2.5e-06 M
Rattus norvegicus: fructose-bisphosphatase (EC 3.1.3.11), Fbp1 (P19112), Fbp2 (Q9Z1N1). Source: Effects of AMP and fructose 2,6-bisphosphate on fluxes between glucose 6-phosphate and triose-phosphate in renal cortical extracts (PMID 8396135).
  H2O + D-Fructose 1,6-bisphosphate => D-Fructose 6-phosphate + Phosphate; tissue kidney; pH 7.4, 35 °C; Vmax 2.017e-06 M s^-1 g^-1, Km(D-Fructose 1,6-bisphosphate) 1e-05 ± 6e-07 M
  D-Fructose 1,6-bisphosphate + H2O => D-Fructose 6-phosphate + Phosphate; tissue kidney; inhibited by AMP; pH 7.4, 35 °C; concentration(AMP) 1e-05 M, Km(D-Fructose 1,6-bisphosphate) 1.3e-05 ± 9e-07 M, Vmax 1.883e-06 ± 1.333e-07 M s^-1 g^-1, concentration(D-Fructose 1,6-bisphosphate) 0 to 5e-05 M
  H2O + D-Fructose 1,6-bisphosphate => Phosphate + D-Fructose 6-phosphate; tissue kidney; inhibited by D-Fructose 2,6-bisphosphate; pH 7.4, 35 °C; Km(D-Fructose 1,6-bisphosphate) 1.8e-05 ± 9e-07 M, concentration(D-Fructose 1,6-bisphosphate) 0 to 5e-05 M, concentration(D-Fructose 2,6-bisphosphate) 1e-05 M, Vmax 1.867e-06 M s^-1 g^-1
  D-Fructose 1,6-bisphosphate + H2O => Phosphate + D-Fructose 6-phosphate; tissue kidney; inhibited by D-Fructose 2,6-bisphosphate, AMP; pH 7.4, 35 °C; concentration(AMP) 1e-05 M, concentration(D-Fructose 1,6-bisphosphate) 0 to 5e-05 M, Km(D-Fructose 1,6-bisphosphate) 0.0001 M, Vmax 2.167e-06 M s^-1 g^-1, concentration(D-Fructose 2,6-bisphosphate) 1e-05 M
Rattus norvegicus: fructose-bisphosphatase (EC 3.1.3.11), Fbp2 (Q9Z1N1), Fbp1 (P19112). Source: Inhibition of fructose-1,6-bisphosphatase by fructose 2,6-bisphosphate (PMID 6260770).
  H2O + D-Fructose 1,6-bisphosphate => D-Fructose 6-phosphate + Phosphate; tissue liver; pH 7.5, 25 °C; concentration(D-Fructose 1,6-bisphosphate) 2.5e-06 to 5e-05 M, Km(D-Fructose 1,6-bisphosphate) 9e-06 M, Hill coefficient(D-Fructose 1,6-bisphosphate) 1
  H2O + D-Fructose 1,6-bisphosphate => D-Fructose 6-phosphate + Phosphate; tissue liver; inhibited by beta-D-Fructose 2,6-bisphosphate; pH 7.5, 25 °C; Hill coefficient(D-Fructose 1,6-bisphosphate) 0.91, Km(D-Fructose 1,6-bisphosphate) 7.5e-05 M, Ki(beta-D-Fructose 2,6-bisphosphate) 5e-07 M, concentration(D-Fructose 1,6-bisphosphate) 2.5e-07 to 5e-05 M, concentration(beta-D-Fructose 2,6-bisphosphate) 2.5e-06 M
  H2O + D-Fructose 1,6-bisphosphate => Phosphate + D-Fructose 6-phosphate; tissue liver; inhibited by beta-D-Fructose 2,6-bisphosphate; pH 7.5, 25 °C; Ki(beta-D-Fructose 2,6-bisphosphate) 5e-07 M, concentration(D-Fructose 1,6-bisphosphate) 2.5e-07 to 5e-05 M, Hill coefficient(D-Fructose 1,6-bisphosphate) 0.96, concentration(beta-D-Fructose 2,6-bisphosphate) 5e-07 M, Km(D-Fructose 1,6-bisphosphate) 2.08e-05 M
Ricinus communis: fructose-bisphosphatase (EC 3.1.3.11). Source: Effect of fructose 2,6-bisphosphate on the kinetic properties of cytoplasmic fructose 1,6-bisphosphatase from germinating castor bean endosperm (PMID 16663821).
  H2O + D-Fructose 1,6-bisphosphate => Phosphate + D-Fructose 6-phosphate; tissue endosperm; inhibited by AMP; rate law Mixed inhibition; pH 7.5; Ki(AMP) 7e-05 M, Ki(AMP) 0.00086 M, concentration(AMP) 0 to 0.001 M, concentration(D-Fructose 1,6-bisphosphate) 2e-05 to 0.00025 M
  H2O + D-Fructose 1,6-bisphosphate => D-Fructose 6-phosphate + Phosphate; tissue endosperm
  H2O + D-Fructose 1,6-bisphosphate => D-Fructose 6-phosphate + Phosphate; tissue endosperm; inhibited by Fructose 2,6-bisphosphate, AMP
  D-Fructose 1,6-bisphosphate + H2O => Phosphate + D-Fructose 6-phosphate; tissue endosperm; inhibited by Fructose 2,6-bisphosphate
  H2O + D-Fructose 1,6-bisphosphate => D-Fructose 6-phosphate + Phosphate; tissue endosperm; inhibited by AMP, Fructose 2,6-bisphosphate
  H2O + D-Fructose 1,6-bisphosphate => D-Fructose 6-phosphate + Phosphate; tissue endosperm; inhibited by AMP
  D-Fructose 1,6-bisphosphate + H2O => D-Fructose 6-phosphate + Phosphate; tissue endosperm; inhibited by UDP; rate law Mixed inhibition; pH 7.5; Ki(UDP) 0.00079 M, concentration(UDP) 0 to 0.001 M, Ki(UDP) 0.00016 M, concentration(D-Fructose 1,6-bisphosphate) 1e-05 to 0.00025 M
  D-Fructose 1,6-bisphosphate + H2O => D-Fructose 6-phosphate + Phosphate; tissue endosperm; inhibited by ADP; rate law Mixed inhibition; pH 7.5; concentration(D-Fructose 1,6-bisphosphate) 1e-05 to 0.0001 M, Ki(ADP) 9.4e-05 M, Ki(ADP) 0.00184 M, concentration(ADP) 0 to 0.001 M
Salmo salar: fructose-bisphosphatase (EC 3.1.3.11). Source: A glucokinase-like-enzyme in the liver of Atlantic salmon (Salmo salar) (PMID 8759298).
  H2O + D-Fructose 1,6-bisphosphate => D-Fructose 6-phosphate + Phosphate; tissue liver
Spinacia oleracea: fructose-bisphosphatase (EC 3.1.3.11), P14766. Source: Purification and properties of spinach leaf cytoplasmic fructose-1,6-bisphosphatase (PMID 210163).
  H2O + D-Fructose 1,6-bisphosphate => D-Fructose 6-phosphate + Phosphate; tissue leaf; cofactor Mg2+; pH 7.5, 25 °C; Km(D-Fructose 1,6-bisphosphate) 2.5e-06 to 3e-06 M, concentration(unknown compound) 3.333e-07 katal l^-1, concentration(Mg2+) 0.005 M, concentration(D-Fructose 1,6-bisphosphate) 0 to 2e-05 M
  H2O + D-Fructose 1,6-bisphosphate => D-Fructose 6-phosphate + Phosphate; tissue leaf; cofactor Mg2+; pH 7.5, 25 °C; concentration(Mg2+) 0 to 0.0012 M, concentration(D-Fructose 1,6-bisphosphate) 2e-05 to 6e-05 M, Km(Mg2+) 0.00013 M, concentration(unknown compound) 3.333e-07 katal l^-1
  D-Fructose 1,6-bisphosphate + H2O => D-Fructose 6-phosphate + Phosphate; tissue leaf; inhibited by AMP; cofactor Mg2+
Spinacia oleracea: fructose-bisphosphatase (EC 3.1.3.11), P14766. Source: Spinach cytosolic fructose-1,6-bisphosphatase. Purification, enzyme properties and structural comparisons (PMID 2158892).
  H2O + D-Fructose 1,6-bisphosphate => D-Fructose 6-phosphate + Phosphate; tissue leaf; inhibited by Fructose 2,6-bisphosphate; cofactor Mg2+; pH 7.5, 30 °C; concentration(D-Fructose 1,6-bisphosphate) 0 to 0.0001 M, concentration(Mg2+) 0 to 0.002 M, specific enz. activity 0.001833 to 0.002 mol s^-1 g^-1, Ki(Fructose 2,6-bisphosphate) 7e-08 M, Km(D-Fructose 1,6-bisphosphate) 1.5e-06 M, Km(Mg2+) 0.00026 M
  D-Fructose 1,6-bisphosphate + H2O => Phosphate + D-Fructose 6-phosphate; tissue leaf; inhibited by AMP; cofactor Mg2+; rate law Inhibition; pH 7.5, 30 °C; Ki(AMP) 0.00012 M, concentration(Mg2+) 0.002 M, concentration(D-Fructose 1,6-bisphosphate) 0.0001 M
  H2O + D-Fructose 1,6-bisphosphate => D-Fructose 6-phosphate + Phosphate; tissue leaf; inhibited by Fructose 2,6-bisphosphate; cofactor Mg2+; rate law Inhibition; pH 7.5, 30 °C; concentration(D-Fructose 1,6-bisphosphate) 0.0001 M, concentration(Mg2+) 0.002 M, Ki(Fructose 2,6-bisphosphate) 7e-08 M

Reaction: H2O + D-Fructose 1,6-bisphosphate <-> Phosphate + D-Fructose 6-phosphate (SABIO-RK)